CLEC1B: pathway-derived functional interactions
Reactome functional interaction network. Organism: Homo sapiens.

CLEC1B acts on [activation] PLCG2.
CLEC1B is functionally linked, without direction, to [same complex, shared input] PDPN, SYK.
CLEC1B is inhibited by (-) [inhibition] MPIG6B, PTPN11, PTPN6.